Organisms with evidence: Homo sapiens
Source: MetaCyc

Reactions in order:
1. an L-1-phosphatidylethanolamine + L-serine <=> a 3-sn-phosphatidyl-L-serine + ethanolamine (EC 2.7.8.29)
   enzyme: L-serine-phosphatidylethanolamine phosphatidyltransferase [Homo sapiens], encoded by PTDSS2 (Q9BVG9); located in membrane

Genes (1): PTDSS2

This is the pathway phosphatidylserine biosynthesis II

Identifier: PWY-7506
Pathway class: Phosphatidylserine Biosynthesis
Expected taxonomic range: Mammalia
